Pathway: glycolysis
Organism: Histophilus somni (strain 129Pt) (Haemophilus somnus)

Class: Carbohydrate degradation

Sub-pathway: D-glyceraldehyde 3-phosphate and glycerone phosphate from D-glucose
Step 2 of 4: Glucose-6-phosphate isomerase, gene pgi (HS_0938), UniProt Q0I3C7, EC 5.3.1.9
  alpha-D-glucose 6-phosphate = beta-D-fructose 6-phosphate [RHEA:11816]
  Location: Cytoplasm
  Function: Catalyzes the reversible isomerization of glucose-6-phosphate to fructose-6-phosphate.
  Evidence for the pathway: by sequence model
Step 3 of 4: ATP-dependent 6-phosphofructokinase, gene pfkA (HS_0485), UniProt Q0I267, EC 2.7.1.11
  beta-D-fructose 6-phosphate + ATP = beta-D-fructose 1,6-bisphosphate + ADP + H(+) [RHEA:16109]
  Cofactors: Mg(2+)
  Regulation: Allosterically activated by ADP and other diphosphonucleosides, and allosterically inhibited by phosphoenolpyruvate.
  Location: Cytoplasm
  Function: Catalyzes the phosphorylation of D-fructose 6-phosphate to fructose 1,6-bisphosphate by ATP, the first committing step of glycolysis.
  Evidence for the pathway: by sequence model

Sub-pathway: D-glyceraldehyde 3-phosphate from glycerone phosphate
Step 1 of 1: Triosephosphate isomerase, gene tpiA (HS_1591), UniProt Q0I591, EC 5.3.1.1
  D-glyceraldehyde 3-phosphate = dihydroxyacetone phosphate [RHEA:18585]
  Location: Cytoplasm
  Function: Involved in the gluconeogenesis. Catalyzes stereospecifically the conversion of dihydroxyacetone phosphate (DHAP) to D-glyceraldehyde-3-phosphate (G3P).
  Evidence for the pathway: by sequence model

Sub-pathway: pyruvate from D-glyceraldehyde 3-phosphate
Step 3 of 5: 2,3-bisphosphoglycerate-dependent phosphoglycerate mutase, gene gpmA (HS_1445), UniProt Q0I4D8, EC 5.4.2.11
  (2R)-2-phosphoglycerate = (2R)-3-phosphoglycerate [RHEA:15901]
  Function: Catalyzes the interconversion of 2-phosphoglycerate and 3-phosphoglycerate.
  Evidence for the pathway: by sequence model
Step 4 of 5: Enolase, gene eno (HS_0561), UniProt Q0I1Z1, EC 4.2.1.11
  (2R)-2-phosphoglycerate = phosphoenolpyruvate + H2O [RHEA:10164]
  Cofactors: Mg(2+)
  Location: Cytoplasm. Secreted. Cell surface
  Function: Catalyzes the reversible conversion of 2-phosphoglycerate (2-PG) into phosphoenolpyruvate (PEP). It is essential for the degradation of carbohydrates via glycolysis.
  Evidence for the pathway: by sequence model
